alkane biosynthesis I

3 reactions in ModelSEED biochemistry, ordered through shared intermediates.

1. acyl-acyl carrier protein synthetase (rxn19053): ATP + ACP + Long-Chain-Fatty-Acids <=> PPi + AMP + Long-Chain-Acyl-ACPs. EC 6.2.1.20
2. acyl-[acp] reductase (rxn22064): ACP + Long-Chain-Aldehydes + NAD-P-OR-NOP <=> H+ + Long-Chain-Acyl-ACPs + NADH-P-OR-NOP. EC 1.2.1.80
3. RXN-13262.c (rxn23516): 2 NADPH + O2 + H+ + Long-Chain-Aldehydes <=> H2O + 2 NADP + Formate + Alkanes. EC 4.1.99.5

Classes: Alkane Biosynthesis; Carbohydrate Biosynthesis